diethylamine dinitric oxide adduct
organism not stated, Comparative Toxicogenomics Database, MeSH C087229

Interactions in context:
- diethylamine dinitric oxide adduct promotes the reaction [3-(4-Amino-5-cyclopropylpyrimidine-2-yl)-1-(2-fluorobenzyl)-1H-pyrazolo(3,4-b)pyridine results in increased activity of [GUCY1A1 protein binds to GUCY1B1 protein]] (PMID 15878710)
- diethylamine dinitric oxide adduct results in increased activity of [GUCY1A1 protein binds to GUCY1B1 protein] (PMID 15878710)
